# PRDX2
Organism: Homo sapiens

Complexes listed under this subunit:
- PRDX2 x10 [PDB; PDB:1qmv, PDB:7kiz, PDB:5ijt, PDB:5b8a, PDB:7kj0, PDB:7kj1, PDB:5b8b]